Varenicline (INN)
KEGG drug D08669

## Properties
Formula: C13H13N3
Exact mass: 211.1109
Mol weight: 211.26

## Efficacy
Smoking cessation adjunct, Selective nicotinic acetylcholine receptor modulator

## Targets
CHRNA4/CHRNB2

## Pathways of the targets
Neuroactive ligand-receptor interaction (hsa04080)
Cholinergic synapse (hsa04725)

## Class
Neuropsychiatric agent
DG01571  Nicotinic cholinergic receptor partial agonist
DG01715  Drugs for nicotine dependence

## Classification
Anatomical Therapeutic Chemical (ATC) classification > N NERVOUS SYSTEM > N07 OTHER NERVOUS SYSTEM DRUGS > N07B DRUGS USED IN ADDICTIVE DISORDERS > N07BA Drugs used in nicotine dependence > N07BA03 Varenicline
Anatomical Therapeutic Chemical (ATC) classification > S SENSORY ORGANS > S01 OPHTHALMOLOGICALS > S01X OTHER OPHTHALMOLOGICALS > S01XA Other ophthalmologicals > S01XA28 Varenicline
Drug groups > Neuropsychiatric agent > DG01571  Nicotinic cholinergic receptor partial agonist > DG00995  Varenicline
Drug groups > Neuropsychiatric agent > DG01715  Drugs for nicotine dependence > DG00995  Varenicline
Target-based classification of drugs > Ion channels > Ligand-gated ion channels > Acetylcholine (nicotinic) > CHRNA4/CHRNB2

## Comment
Nicotine withdrawal
ATC code: N07BA03 S01XA28
Chemical structure group: DG00995
Product (DG00995): D06282<JP/US>

## Cross-references
CAS: 249296-44-4
PubChem: 96025352
PDB-CCD: QMR[PDBj]
LigandBox: D08669
